Organism: Homo sapiens
Location: Cytoplasmic vesicle; Single-pass membrane protein; secretory vesicle; synaptic vesicle membrane
General function: Involved in transporter activity
Specific function: May be involved in Ca(2+)-dependent exocytosis of secretory vesicles through Ca(2+) and phospholipid binding to the C2 domain or may serve as Ca(2+) sensors in the process of vesicular trafficking and exocytosis
Domains: C2 (PF00168)

Associated metabolites
Calcium

Gene Ontology
Component: cell part; organelle; membrane; vesicle; cytoplasmic vesicle; cytoplasmic membrane-bounded vesicle; coated vesicle; clathrin-coated vesicle; synaptic vesicle
Function: transporter activity
Process: establishment of localization; transport

References
PMID 15489334, PMID 11230166, PMID 16959974

Protein: Synaptotagmin-3 (gene SYT3, UniProt Q9BQG1, HMDBP08030, locus 19q13.33); also called Synaptotagmin III, SytIII